Organism: Saccharophagus degradans (strain 2-40 / ATCC 43961 / DSM 17024)

Sub-pathway: CMP-3-deoxy-D-manno-octulosonate from 3-deoxy-D-manno-octulosonate and CTP
Step 1 of 1: 3-deoxy-manno-octulosonate cytidylyltransferase, gene kdsB (Sde_2058), UniProt Q21J11, EC 2.7.7.38
  3-deoxy-alpha-D-manno-oct-2-ulosonate + CTP = CMP-3-deoxy-beta-D-manno-octulosonate + diphosphate [RHEA:23448]
  Location: Cytoplasm
  Evidence for the pathway: by sequence model

Pathway: CMP-3-deoxy-D-manno-octulosonate biosynthesis (nucleotide-sugar biosynthesis) in Saccharophagus degradans (strain 2-40 / ATCC 43961 / DSM 17024).
